Data on one enzyme class from the literature (BRENDA) (part 2 of 2)
Reaction: CTP + 3-deoxy-D-manno-octulosonate = diphosphate + CMP-3-deoxy-D-manno-octulosonate

Kim, S.; Jo, S.; Kim, M.S.; Shin, D.H. A study of Rose Bengal against a 2-keto-3-deoxy-D-manno-octulosonate cytidylyltransferase as an antibiotic candidate (2020), J. Enzyme Inhib. Med. Chem., 35, 1414-1421 .
Organisms: Burkholderia pseudomallei, Burkholderia pseudomallei K96243, Burkholderia thailandensis, Chlamydia psittaci, Pseudomonas aeruginosa
Natural substrates and products: CTP + 3-deoxy-D-manno-octulosonate -> diphosphate + CMP-3-deoxy-D-manno-octulosonate [Burkholderia thailandensis, Chlamydia psittaci, Burkholderia pseudomallei, Pseudomonas aeruginosa, Burkholderia pseudomallei K96243]
Metals and ions: Mg2+ (10 mM used in assay conditions) [Burkholderia thailandensis, Chlamydia psittaci, Burkholderia pseudomallei, Pseudomonas aeruginosa]
Inhibitors (-): 4,5,6,7-tetrachloro-2',4',5',7'-tetraiodofluorescein (Rose Bengal, competitive with 2-keto-3-deoxy-D-manno-octulosonate but non-competitive against CTP) [Burkholderia pseudomallei, Burkholderia thailandensis, Pseudomonas aeruginosa]; not inhibited by 4,5,6,7-tetrachloro-2',4',5',7'-tetraiodofluorescein [Chlamydia psittaci]
IC50: 0.00531 mM for 4,5,6,7-tetrachloro-2',4',5',7'-tetraiodofluorescein (at pH 7.5 and 25°C) [Burkholderia pseudomallei]; 0.00724 mM for 4,5,6,7-tetrachloro-2',4',5',7'-tetraiodofluorescein (at pH 7.5 and 25°C) [Burkholderia thailandensis]; 0.01466 mM for 4,5,6,7-tetrachloro-2',4',5',7'-tetraiodofluorescein (at pH 7.5 and 25°C) [Pseudomonas aeruginosa]
KM: 0.056 mM for 3-deoxy-D-manno-octulosonate (at pH 7.5 and 25°C) [Burkholderia thailandensis]; 0.059 mM for 3-deoxy-D-manno-octulosonate (at pH 7.5 and 25°C) [Burkholderia pseudomallei]; 0.061 mM for 3-deoxy-D-manno-octulosonate (at pH 7.5 and 25°C) [Pseudomonas aeruginosa]; 0.0983 mM for CTP (at pH 7.5 and 25°C) [Pseudomonas aeruginosa]; 0.1111 mM for CTP (at pH 7.5 and 25°C) [Burkholderia pseudomallei]; 0.1239 mM for CTP (at pH 7.5 and 25°C) [Burkholderia thailandensis]
kcat: 0.076 s-1 for 3-deoxy-D-manno-octulosonate (at pH 7.5 and 25°C) [Pseudomonas aeruginosa]; 0.088 s-1 for 3-deoxy-D-manno-octulosonate (at pH 7.5 and 25°C) [Burkholderia pseudomallei]; 0.116 s-1 for 3-deoxy-D-manno-octulosonate (at pH 7.5 and 25°C) [Burkholderia thailandensis]; 0.132 s-1 for CTP (at pH 7.5 and 25°C) [Pseudomonas aeruginosa]; 0.142 s-1 for CTP (at pH 7.5 and 25°C) [Burkholderia thailandensis]; 0.167 s-1 for CTP (at pH 7.5 and 25°C) [Burkholderia pseudomallei]
Subunits: x * 29500, calculated from amino acid sequence [Pseudomonas aeruginosa]; x * 28500, calculated from amino acid sequence [Burkholderia thailandensis]; x * 30400, calculated from amino acid sequence [Chlamydia psittaci]; x * 30000, calculated from amino acid sequence [Burkholderia pseudomallei]
Thermal stability: 76.8 °C (melting temperature of the native enzyme) [Burkholderia pseudomallei]
Cloning: expressed in Escherichia coli BL21(DE3) cells [Burkholderia thailandensis, Chlamydia psittaci, Burkholderia pseudomallei, Pseudomonas aeruginosa]
Purification: Hi-trap Q column chromatography [Burkholderia thailandensis, Chlamydia psittaci, Burkholderia pseudomallei, Pseudomonas aeruginosa]

Enzyme: EC 2.7.7.38: 3-deoxy-manno-octulosonate cytidylyltransferase.
Kim 2020, Protein: kdsB (Q63WL5) [Burkholderia pseudomallei, Burkholderia pseudomallei K96243]; A0A2D2D9V4 [Chlamydia psittaci]; A0A0C7D0B2 [Pseudomonas aeruginosa]
Kim 2020, Names used: 2-keto-3-deoxy-D-manno-octulosonate cytidylyltransferase [Burkholderia thailandensis, Chlamydia psittaci, Burkholderia pseudomallei, Pseudomonas aeruginosa]; KdsB [Burkholderia thailandensis, Chlamydia psittaci, Burkholderia pseudomallei, Pseudomonas aeruginosa]